# Acetochlor
KEGG compound C10925

## Properties
Formula: C14H20ClNO2
Exact mass: 269.1183
Mol weight: 269.77

## Classification
Pesticides > Pesticides > Herbicides > Anilide herbicides

## Cross-references
CAS: 34256-82-1
PubChem: 13108
ChEBI: 2394
J-GLOBAL: J19.716E
